Gtf2ird2 (MGI:MGI:2149780)
GO-CAM causal activity model. Organism: Mus musculus.

Annotated activities:
- Gtf2ird2 acts causally upstream of or within transition between fast and slow fiber [direct assay: PMID 22899722]
- Gtf2ird2 has protein binding; input Gtf2i [physical interaction: PMID 22899722]
- Gtf2ird2 has protein binding [physical interaction: PMID 22899722]
Other statements:
- Gtf2ird2 (located in nucleus (part of skeletal muscle fiber)) [direct assay: PMID 22899722]